Hemostasis, Depletion from blood of fully functional carboxylated clotting factors leads to Under carboxylated clotting factors will not assemble on cell surfaces to form clot, Failure of secondary hemostasis
Key event relationship 1166, AOP-Wiki
Upstream event: Hemostasis, Depletion from blood of fully functional carboxylated clotting factors
Downstream event: Under carboxylated clotting factors will not assemble on cell surfaces to form clot, Failure of secondary hemostasis

Part of:
- Anticoagulant rodenticide inhibition of vitamin K epoxide reductase resulting coagulopathy and hemorrhage (AOP 187)